L-tryptophan:oxygen 2-oxidoreductase (decarboxylating)
KEGG reaction R00679

[Equation]
L-Tryptophan + Oxygen <=> (Indol-3-yl)acetamide + CO2 + H2O

[Compounds]
  H2O (C00001, H2O)
  Oxygen (C00007, O2)
  CO2 (C00011, CO2)
  L-Tryptophan (C00078, C11H12N2O2)
  (Indol-3-yl)acetamide (C02693, C10H10N2O)

[Substrate-product pairs]
  L-Tryptophan / (Indol-3-yl)acetamide (RC00213)

[Pathways]
  Tryptophan metabolism (map00380)
  Metabolic pathways (map01100)

[Enzymes]
  tryptophan 2-monooxygenase (EC 1.13.12.3)

[Orthologs]
  tryptophan 2-monooxygenase (iaaM, K00466)

[Cross-references]
  RHEA: 16168
